# melatonin,NADPH---hemoprotein reductase:oxygen oxidoreductase
KEGG reaction R03629

Equation
Melatonin + [Reduced NADPH---hemoprotein reductase] + Oxygen <=> 6-Hydroxymelatonin + [Oxidized NADPH---hemoprotein reductase] + H2O

Compounds
  H2O (C00001, H2O)
  Oxygen (C00007, O2)
  Melatonin (C01598, C13H16N2O2)
  [Reduced NADPH---hemoprotein reductase] (C03024)
  [Oxidized NADPH---hemoprotein reductase] (C03161)
  6-Hydroxymelatonin (C05643, C13H16N2O3)

Substrate-product pairs
  Melatonin / 6-Hydroxymelatonin (RC00046)

Pathways
  Tryptophan metabolism (map00380)

Enzymes
  unspecific monooxygenase (EC 1.14.14.1)

Orthologs
  cytochrome P450 family 1 subfamily A1 (CYP1A1, K07408): human CYP1A1
  cytochrome P450 family 1 subfamily A2 (CYP1A2, K07409): human CYP1A2
  cytochrome P450 family 1 subfamily B1 (CYP1B1, K07410): human CYP1B1
  cytochrome P450 / NADPH-cytochrome P450 reductase (cypD_E, CYP102A, K14338)

Comment
  see R04122
